# PR:Q14012

Organism: Homo sapiens
Source: iPTMnet

Substrates (phosphorylation sites) (1):
- HDAC5 (histone deacetylase 5): S259 (PRO); S498 (PRO); PMID 11114197, 11509672
